BRCA1-ABL1 (BRCA1-c-ABL)
Signalling relations curated in SPIKE. Organism: Homo sapiens.
Carcinogenesis vol.24 no.10 pp.1571+-1580, 2003 BRCA-1 also forms a constitutive complex with c-Abl. c-Abl has been shown to be involved in some functions of ATM, and ATM can phosphorylate Ser465 located within the kinase domain of c-Abl (48-+51). Following exposure to IR, the BRCA-1+-c-Abl complex is disrupted in an ATM-dependent manner, which correlates temporally with ATM-dependentphosphorylation of BRCA-1 and ATM-dependent enhancement of the tyrosine kinase activity of c-Abl.

Complex with members: BRCA1, ABL1